The lithium targeted cellular and molecular mechanism by activating several neurotrophic and associated signaling in Alzheimer’s disease
LISPRO mitigates β-amyloid and associated pathologies in Alzheimer’s mice. Ahsan Habib, et al. Cell Death Dis. 2017 Jun;8(6):e2880. PMC5520933, F1

Schematic illustration of the lithium targeted cellular and molecular mechanism by activating several neurotrophic and associated signaling in Alzheimer’s disease. Lithium inhibit GSK3 (both α and β isoforms) and inositol mono/polyphosphatase (IMPase, IPPase) activity. The inhibition of GSK3 by lithium reduces tau phosphorylation and production of Aβ peptides by interfering γ-secretase cleavage of APP processing. In addition, inhibition of inositol monophosphatse by lithium may regulate clearance of aggregated phosphorylated tau and Aβ peptides. Moreover, lithium increases the expression of BDNF, which activates the ERK/MAPK pathway and further increases the expression of nuclear transcription factor cAMP response element (CREB). Accordingly, activation of BDNF may upregulates neurogenesis and downregulates pro-inflammatory responses (IL-1β and TNFα) in Alzheimer’s disease

Candidate Homo sapiens genes, from OCR of the figure and alias matching: GSK3A, BDNF, APP, REST
Candidate Mus musculus genes, from OCR of the figure and alias matching: Gsk3a, Bdnf, App, Rest
